HLo 7
Rattus norvegicus, Comparative Toxicogenomics Database, MeSH C058577

Interactions in context:
- HLo 7 inhibits the reaction [Sarin results in decreased activity of ACHE protein] (PMID 16025528)
